Category: X(+)/potassium ATPases subunit beta
Organism: Homo sapiens
Source: UniProt family, family

Members (5):
1. ATP1B1, ATP1B2, ATP1B3, ATP1B4, ATP4B